# allA

Organism: Escherichia coli K-12 MG1655
Source: RegulonDB 14.5
Location: 532451-532933, forward strand
Promoter sequences: the transcription start is the capital letter

Genes in order:
1. allA (b0505): ureidoglycolate lyase

Transcription units:
- allA, from promoter allAp, start -61 from allA, sequence tggaaaaatattccaacttttgtattgatgttgttctcttaaggttttagattgcctgttAttgaaaccaagctgaccggt; repressed by AllR-allantoin. Weak evidence, PMID 10601204.
